Reaction: Oleoyl-CoA + Palmitoyllysophosphatidylcholine <-> Coenzyme A + 1-Palmitoyl-2-oleoyl-sn-glycero-3-phosphocholine (SABIO-RK)

Homo sapiens: 1-acylglycerophosphocholine O-acyltransferase (EC 2.3.1.23), LPCAT3 (Q6P1A2). Source: Identification and characterization of a major liver lysophosphatidylcholine acyltransferase (PMID 18195019).
  - Oleoyl-CoA + Palmitoyllysophosphatidylcholine => Coenzyme A + 1-Palmitoyl-2-oleoyl-sn-glycero-3-phosphocholine; tissue liver; recombinant; pH 7.5, 23 °C; concentration(unknown compound) 0.05 mg/ml, Km(Oleoyl-CoA) 7.268e-05 M, Vmax/Km(Oleoyl-CoA) 1.083 l g^-1 s^-1, concentration(Palmitoyllysophosphatidylcholine) 2e-05 M, concentration(Oleoyl-CoA) 0 to 0.0005 M, Vmax 7.83e-05 mol s^-1 g^-1
Homo sapiens: 1-acylglycerophosphocholine O-acyltransferase (EC 2.3.1.23), LPCAT3 (Q6P1A2). Source: Characterization of human lysophospholipid acyltransferase 3 (PMID 19351971).
  - Oleoyl-CoA + Palmitoyllysophosphatidylcholine => Coenzyme A + 1-Palmitoyl-2-oleoyl-sn-glycero-3-phosphocholine; rate law Hill Cooperativity; recombinant; pH 7.4, 37 °C; Hill coefficient(Oleoyl-CoA) 1.6, concentration(unknown compound) 0.01 mg/ml, Vmax/S_half(Oleoyl-CoA) 118.3 s^-1 g^-1, S_half(Oleoyl-CoA) 1.22e-05 M, Vmax 1.45e-06 mol s^-1 g^-1, concentration(Oleoyl-CoA) 1e-06 to 0.00011 M, concentration(Palmitoyllysophosphatidylcholine) 5e-05 M
  - Oleoyl-CoA + Palmitoyllysophosphatidylcholine => 1-Palmitoyl-2-oleoyl-sn-glycero-3-phosphocholine + Coenzyme A; rate law Hill Cooperativity; recombinant; pH 7.4, 28 °C; concentration(Palmitoyllysophosphatidylcholine) 5e-05 M, Hill coefficient(Oleoyl-CoA) 2, Vmax 1.265e-05 mol s^-1 g^-1, Vmax/S_half(Oleoyl-CoA) 271.7 s^-1 g^-1, concentration(unknown compound) 0.01 mg/ml, concentration(Oleoyl-CoA) 1e-06 to 0.00011 M, S_half(Oleoyl-CoA) 4.65e-05 M
  - Palmitoyllysophosphatidylcholine + Oleoyl-CoA => Coenzyme A + 1-Palmitoyl-2-oleoyl-sn-glycero-3-phosphocholine; rate law Hill Cooperativity; recombinant; pH 7.4; Hill coefficient(Palmitoyllysophosphatidylcholine) 1.7, Vmax 8.1e-06 mol s^-1 g^-1, concentration(Oleoyl-CoA) 5e-05 M, concentration(unknown compound) 0.01 mg/ml, S_half(Palmitoyllysophosphatidylcholine) 1.31e-05 M, concentration(Palmitoyllysophosphatidylcholine) 5e-06 to 7.5e-05 M
Saccharomyces cerevisiae: 1-acylglycerophosphocholine O-acyltransferase (EC 2.3.1.23), ALE1 (Q08548). Source: Identification of a novel lysophospholipid acyltransferase in Saccharomyces cerevisiae (PMID 17726007).
  - Oleoyl-CoA + Palmitoyllysophosphatidylcholine => Coenzyme A + 1-Palmitoyl-2-oleoyl-sn-glycero-3-phosphocholine; rate law Michaelis-Menten; recombinant; pH 7.4, 28 °C; Km(Oleoyl-CoA) 4.9e-05 M, concentration(unknown compound) 0.03 mg/ml, concentration(Oleoyl-CoA) 1e-06 to 0.00011 M, concentration(Palmitoyllysophosphatidylcholine) 5e-05 M, Vmax/Km(Oleoyl-CoA) 416.7 s^-1 g^-1, Vmax 2.083e-06 mol s^-1 g^-1